Chlorpropamide Action Pathway (SMP0126141, PW127723)

Organism: Homo sapiens
Category: Metabolite Pathway / Drug Action

Proteins:
ATP-binding cassette sub-family C member 8 (ABCC8, Q09428); Voltage-dependent P/Q-type calcium channel subunit alpha-1A (CACNA1A, O00555); Voltage-dependent L-type calcium channel subunit beta-1 (CACNB1, Q02641); Voltage-dependent calcium channel subunit alpha-2/delta-2 (CACNA2D2, Q9NY47); Solute carrier family 2, facilitated glucose transporter member 2 (SLC2A2, P11168); Insulin (INS, P01308)

Compounds and other labels in the diagram:
Adenosine triphosphate; Calcium; Chlorpropamide; Conformational Change; D-Glucose; Glucose; Insulin; Potassium

Summary:
Chlorpropamide is a second-generation sulfonylurea antidiabetic agent used in the treatment of non insulin dependent diabetes mellitus (NIDDM). This drug is an oral antihyperglycemic agent. It acts by stimulating β cells of the pancreas to release more insulin in the blood. Chlorpropamide binds to the ATP-sensitive potassium channels on the pancreatic cell surface. This binding causes the reduction of the potassium conductance and, in consequence, the depolarization of the membrane. This depolarization stimulates calcium ion influx through voltage-sensitive calcium channels, raising intracellular concentrations of calcium ions, which results in the secretion (exocytosis) of insulin. Sulfonylureas increase both basal insulin secretion and meal-stimulated insulin release. This drug class is also associated with weight gain and hypoglycemia, they require a consistent food intake to decrease this risk.

References:
PMID 18220763, PMID 29126136, PMID 19515014, PMID 21671119, PMID 16554811, PMID 7716548, PMID 11176968, PMID 10049321, PMID 8898206, PMID 1385409, PMID 1309651, PMID 7916667, PMID 9880589, PMID 10766861, PMID 10762351, PMID 3399500